Class: ion channel

Ligands:
1. Endogenous: Ca2+ (inhibitor, non-selective; human; blocked by raising external Ca2+)
2. Approved drug: flufenamic acid (inhibitor, non-selective; human)
3. carbenoxolone (inhibitor, non-selective; human)
4. octanol (inhibitor, non-selective; human)

Target: Cx46
Family: Connexins and Pannexins
Genes: human GJA3; mouse Gja3; rat Gja3